Tetrahydrofolate biosynthesis in Methylorubrum extorquens (strain ATCC 14718 / DSM 1338 / JCM 2805 / NCIMB 9133 / AM1) (Methylobacterium extorquens)

Class: Cofactor biosynthesis

Sub-pathway: 2-amino-4-hydroxy-6-hydroxymethyl-7,8-dihydropteridine diphosphate from 7,8-dihydroneopterin triphosphate
Step 3 of 4: Dihydroneopterin aldolase, gene folB (MexAM1_META1p1744), UniProt P71513, EC 4.1.2.25
  7,8-dihydroneopterin = 6-hydroxymethyl-7,8-dihydropterin + glycolaldehyde [RHEA:10540]
Step 4 of 4: 2-amino-4-hydroxy-6-hydroxymethyldihydropteridine pyrophosphokinase, gene folK (MexAM1_META1p1743), UniProt P71512, EC 2.7.6.3
  6-hydroxymethyl-7,8-dihydropterin + ATP = (7,8-dihydropterin-6-yl)methyl diphosphate + AMP + H(+) [RHEA:11412]
  Evidence for the pathway: by similarity
